Caption: Figure 1. Proposed model of Phactr4 function in regulating directional migration. Phactr4 is localized to the leading edge of the cell membrane where it interacts with PP1 to regulate various signaling pathways required for directional migration. Phactr4 acts through Rho-Cofilin pathway to control the actin cytoskeleton. Phactr4 may also function through the Par Complex (Par3/Par6/aPKC) to determine cell polarity. Phactr4 negatively regulates integrin signaling, and it may control integrin trafficking, which is important for directional migration.
Paper: Phactr4. Ying Zhang, et al. Cell Adh Migr. 2012 Sep 1;6(5):419-423. PMC3496679, Fig 1
Pathway figure: Phactr4 function in regulating directional migration
